PHF5A: innate immunity interactions
Curated in InnateDB. Organism: Homo sapiens.

- BMI1 interacts with PHF5A (physical association). coimmunoprecipitation, epithelial cell, prostate gland, PMID 24457600; affinity chromatography technology, PMID 24457600
- EZH2 interacts with PHF5A (physical association). anti bait coimmunoprecipitation, epithelial cell, prostate gland, PMID 24457600; affinity chromatography technology, PMID 24457600
- RNF2 interacts with PHF5A (physical association). coimmunoprecipitation, epithelial cell, prostate gland, PMID 24457600; affinity chromatography technology, PMID 24457600
- SUZ12 interacts with PHF5A (physical association). anti bait coimmunoprecipitation, epithelial cell, prostate gland, PMID 24457600; affinity chromatography technology, PMID 24457600